3-hydroxy-9,10-secoandrosta-1,3,5(10)-triene-9,17-dione,FMNH2:oxygen oxidoreductase
KEGG reaction R09819

[Equation]
3-Hydroxy-9,10-secoandrosta-1,3,5(10)-triene-9,17-dione + Reduced FMN + Oxygen <=> 3,4-Dihydroxy-9,10-secoandrosta-1,3,5(10)-triene-9,17-dione + FMN + H2O

[Compounds]
* H2O (C00001, H2O)
* Oxygen (C00007, O2)
* FMN (C00061, C17H21N4O9P)
* Reduced FMN (C01847, C17H23N4O9P)
* 3,4-Dihydroxy-9,10-secoandrosta-1,3,5(10)-triene-9,17-dione (C04793, C19H24O4)
* 3-Hydroxy-9,10-secoandrosta-1,3,5(10)-triene-9,17-dione (C19944, C19H24O3)

[Substrate-product pairs]
* FMN / Reduced FMN (RC00126)
* 3,4-Dihydroxy-9,10-secoandrosta-1,3,5(10)-triene-9,17-dione / 3-Hydroxy-9,10-secoandrosta-1,3,5(10)-triene-9,17-dione (RC00236)

[Pathways]
* Steroid degradation (map00984)
* Metabolic pathways (map01100)
* Microbial metabolism in diverse environments (map01120)

[Enzymes]
* 3-hydroxy-9,10-secoandrosta-1,3,5(10)-triene-9,17-dione monooxygenase (EC 1.14.14.12)

[Orthologs]
* 3-hydroxy-9,10-secoandrosta-1,3,5(10)-triene-9,17-dione monooxygenase (hsaA, K16047)
* 3-hydroxy-9,10-secoandrosta-1,3,5(10)-triene-9,17-dione monooxygenase reductase component (hsaB, K16048)

[Comment]
* FMN is re-reduced by NADH (see R05705)

[Cross-references]
* RHEA: 31734
